Hydrogen sulfide biosynthesis in Proteus mirabilis (strain HI4320)

Class: Sulfur metabolism

Sub-pathway: sulfite from sulfate
Step 1 of 3: Sulfate adenylyltransferase subunit 2, gene cysD (PMI2246), UniProt B4F231, EC 2.7.7.4
  sulfate + ATP + H(+) = adenosine 5'-phosphosulfate + diphosphate [RHEA:18133]
  Function: With CysN forms the ATP sulfurylase (ATPS) that catalyzes the adenylation of sulfate producing adenosine 5'-phosphosulfate (APS) and diphosphate, the first enzymatic step in sulfur assimilation pathway. APS synthesis involves the formation of a high-energy phosphoric-sulfuric acid anhydride bond driven by GTP hydrolysis by CysN coupled to ATP hydrolysis by CysD.
  Evidence for the pathway: by sequence model
Step 3 of 3: Phosphoadenosine 5'-phosphosulfate reductase, gene cysH (PMI2248), UniProt B4F233, EC 1.8.4.8
  [thioredoxin]-disulfide + sulfite + adenosine 3',5'-bisphosphate + 2 H(+) = [thioredoxin]-dithiol + 3'-phosphoadenylyl sulfate [RHEA:11724]
  Location: Cytoplasm
  Function: Catalyzes the formation of sulfite from phosphoadenosine 5'-phosphosulfate (PAPS) using thioredoxin as an electron donor.
  Evidence for the pathway: by sequence model

Sub-pathway: hydrogen sulfide from sulfite (NADPH route)
Step 1 of 1: Sulfite reductase [NADPH] hemoprotein beta-component, gene cysI (PMI2249), UniProt B4F234, EC 1.8.1.2
  hydrogen sulfide + 3 NADP(+) + 3 H2O = sulfite + 3 NADPH + 4 H(+) [RHEA:13801]
  Cofactors: siroheme, [4Fe-4S] cluster
  Function: Component of the sulfite reductase complex that catalyzes the 6-electron reduction of sulfite to sulfide. This is one of several activities required for the biosynthesis of L-cysteine from sulfate.
  Evidence for the pathway: by sequence model
